A compound

[Properties]
Formula: C9H12FN
Exact mass: 153.0954
Mol weight: 153.20

[Classification]
Narcotics and psychotropics in Japan [br08308.html] > Narcotics by Cabinet Order Article 1 (163 substances)

The compound described above: 4-Fluoroamphetamine
KEGG compound C22767
Also called: 1-(4-Fluorophenyl)propane-2-amine; 4-FA; p-Fluoroamphetamine

[Cross-references]
CAS: 459-02-9
PubChem: 497620122
